Enzyme: fumarate reductase (CoM/CoB)
EC 1.3.4.1
Class: Oxidoreductases > Acting on the CH-CH group of donors > With a disulfide as acceptor
Systematic name: fumarate CoM:CoB oxidoreductase (succinate-forming)
Also called: thiol:fumarate reductase; Tfr

## Reaction
* fumarate + CoM + CoB = succinate + CoM-S-S-CoB

## Reactions in KEGG
* Fumarate + Coenzyme M + Coenzyme B <=> Succinate + Coenzyme M 7-mercaptoheptanoylthreonine-phosphate heterodisulfide (R10660)

## Substrates
* fumarate; CoM; CoB

## Products
* succinate; CoM-S-S-CoB

## Pathways
* Carbon fixation pathways in prokaryotes (map00720)
* Metabolic pathways (map01100)
* Biosynthesis of secondary metabolites (map01110)
* Microbial metabolism in diverse environments (map01120)

## Comment
* The enzyme, isolated from the archaeon Methanobacterium thermoautotrophicum, is very oxygen sensitive. It cannot use reduced flavins, reduced coenzyme F420, or NAD(P)H as an electron donor. Distinct from EC 1.3.1.6 [fumarate reductase (NADH)], EC 1.3.5.1 [succinate dehydrogenase (ubiquinone)], and EC 1.3.5.4 [fumarate reductase (quinol)].

## Orthologs
* fumarate reductase (CoM/CoB) subunit B (tfrB, K18210)
* fumarate reductase (CoM/CoB) subunit A (tfrA, K18209)

## History
* EC 1.3.4.1 created 2014 as EC 1.3.98.2, transferred 2014 to EC 1.3.4.1

## References
* Khandekar SS and Eirich LD. Purification and characterization of an anabolic fumarate reductase from Methanobacterium thermoautotrophicum. Appl Environ Microbiol 55:856-61 (1989) PMID:2499256
* Heim S et al. Thiol:fumarate reductase (Tfr) from Methanobacterium thermoautotrophicum--identification of the catalytic sites for fumarate reduction and thiol oxidation. Eur J Biochem 253:292-9 (1998) PMID:9578488
